MNXR123757: reaction in the MetaNetX namespace

Reaction: H(+) (MNXM1) + (7E,9E,11Z,13E,15R)-(5S,6S)-5,6-epoxyicosa-15-hydroxy-7,9,11,13-tetraenoate (MNXM819445) + H2O (WATER) = 15-epi-lipoxin A4 (MNXM735218)
Mass and charge balanced.
Compounds:
- H(+) (MNXM1; mnx:PROTON), H, charge 1, SMILES [H+]
- (7E,9E,11Z,13E,15R)-(5S,6S)-5,6-epoxyicosa-15-hydroxy-7,9,11,13-tetraenoate (MNXM819445; metacycM:CPD-22262), C20H29O4, charge -1, SMILES CCCCC[C@@H](O)/C=C/C=C\C=C\C=C\[C@@H]1O[C@@H]1CCCC(=O)[O-]
- H2O (WATER; mnx:WATER), H2O, charge 0, SMILES [H]O[H]
- 15-epi-lipoxin A4 (MNXM735218; chebi:72789), C20H32O5, charge 0, SMILES CCCCC[C@@H](O)/C=C/C=C\C=C\C=C\[C@@H](O)[C@@H](O)CCCC(=O)O

The same reaction in each source database:
- MetaCyc RXN66-488: (7E,9E,11Z,13E,15R)-(5S,6S)-5,6-epoxyicosa-15-hydroxy-7,9,11,13-tetraenoate + H2O => 15 epi-lipoxin A4
